DNA nucleotidylexotransferase
EC 2.7.7.31
Class: Transferases > Transferring phosphorus-containing groups > Nucleotidyltransferases
Systematic name: 2'-deoxyribonucleoside-5'-triphosphate:DNA deoxynucleotidylexotransferase
Also called: terminal deoxyribonucleotidyltransferase; terminal addition enzyme; addase; deoxynucleotidyl terminal transferase; deoxyribonucleic acid nucleotidyltransferase; deoxyribonucleic nucleotidyltransferase; terminal deoxynucleotide transferase; TdT

## Reaction
2'-deoxyribonucleoside 5'-triphosphate + DNAn = diphosphate + DNAn+1

## Reactions in KEGG
Deoxynucleoside triphosphate + DNA(n) <=> Diphosphate + DNA(n+1) (R00379)

## Substrates
2'-deoxyribonucleoside 5'-triphosphate; DNAn

## Products
diphosphate; DNAn+1

## Comment
Catalyses template-independent extension of the 3'- end of a DNA strand by one nucleotide at a time. Cannot initiate a chain de novo. Nucleoside may be ribo- or 2'-deoxyribo-.

## Orthologs
DNA nucleotidylexotransferase (DNTT, K00977): human DNTT

## History
EC 2.7.7.31 created 1972

## References
Chang LM and Bollum FJ. Deoxynucleotide-polymerizing enzymes of calf thymus gland. V. Homogeneous terminal deoxynucleotidyl transferase. J Biol Chem 246:909-16 (1971) PMID:5543689
Gottesman ME and Canellakis ES. The terminal nucleotidyltransferases of calf thymus nuclei. J Biol Chem 241:4339-52 (1966) PMID:4288534
KRAKOW JS et al. Studies on the incorporation of deoxyribonucleic acid. Biochim Biophys Acta 55:639-50 (1962) PMID:14459258
